fbaA-ywjH
Bacillus subtilis 168, DBTBS 4.1

Genes
Genes Synonyms Direction Genome position Function COG ID
fbaA fba - 3808512..3809369 COG0191G
ywjH
- 3807754..3808392 COG0176G

Operon evidence: Northern blotting (1.7 kb transcript)
Reference: Trach K, et al. (1988), Ludwig H, et al. (2001)
Comments: The readthrough terminator downstream of fbaA leads to a 1.0 kb transcript.

Promoters

No Data

Terminator

Terminator sequence Absolute position Position from stop codon Free energy [kcal/mol] Downstream of
ATGAAAGGGGCGGCAAACAGCTTTATGCCTGTTTGCCGCGGCCTTTGTATTTCACCGAC
     >>>>>>>>>>>>>>>>     <<<<<<<<<<<<<<<<<<
3807711..3807749
5..43
-25.0
ywjH
TTTTATAGCCGCCTGACAGCTTGACAGGCGGTTTTCCGTCTATCTT
        >>>>>>>>>>   <<<<<<<<<<
3808468..3808490
22..44
-14.2
fbaA
